Drug: Aliskiren hemifumarate and hydrochlorothiazide
KEGG drug D10289
Also called: Tekturna hct (TN)

Properties:
* Component: Aliskiren fumarate, Hydrochlorothiazide

Efficacy:
* Antihypertensive

Diseases:
* Hypertension

Classification:
* Anatomical Therapeutic Chemical (ATC) classification > C CARDIOVASCULAR SYSTEM > C09 AGENTS ACTING ON THE RENIN-ANGIOTENSIN SYSTEM > C09X OTHER AGENTS ACTING ON THE RENIN-ANGIOTENSIN SYSTEM > C09XA Renin-inhibitors > C09XA52 Aliskiren and hydrochlorothiazide
* USP drug classification > Cardiovascular Agents > Cardiovascular Agents, Combinations > Aliskiren Fumarate/ Hydrochlorothiazide
* New drug approvals in Europe [br08329.html] > European public assessment reports (EPAR) authorised medicine

Comment:
* Treatment of hypertension
* ATC code: C09XA52

Cross-references:
* PubChem: 163312320
